Pathway: protoheme biosynthesis
Organism: Escherichia coli O1:K1 / APEC

Class: Porphyrin-containing compound metabolism

Sub-pathway: protoheme from protoporphyrin-IX
Step 1 of 1: Ferrochelatase, gene hemH (Ecok1_04370), UniProt A1A8E1, EC 4.98.1.1
  heme b + 2 H(+) = protoporphyrin IX + Fe(2+) [RHEA:22584]
  Location: Cytoplasm
  Function: Catalyzes the ferrous insertion into protoporphyrin IX.
  Evidence for the pathway: by sequence model
